A compound

[Properties]
Formula: C17H29N3O13P2
Exact mass: 545.1176
Mol weight: 545.37

[Reactions]
dTDP-L-4-oxovancosamine <=> this compound (R06630)
this compound + Desvancosaminyl-vancomycin <=> dTDP + Vancomycin (R10833, EC 2.4.1.322)

[Pathways]
Biosynthesis of vancomycin group antibiotics (map01055)
Metabolic pathways (map01100)
Biosynthesis of secondary metabolites (map01110)
Biosynthesis of nucleotide sugars (map01250)

[Classification]
Nucleotide sugars [br08020.html] > Monosaccharides vs nucleotides

This compound is dTDP-L-vancosamine.
KEGG compound C12322
Also called: dTDP-beta-L-vancosamine

[Cross-references]
PubChem: 582712
ChEBI: 32336
J-GLOBAL: J2.781.745I
